Organism: Rickettsia conorii (strain ATCC VR-613 / Malish 7)

Sub-pathway: L-valine from pyruvate
Step 4 of 4: Probable branched-chain-amino-acid aminotransferase, gene ilvE (RC0594), UniProt Q92I26, EC 2.6.1.42
  L-leucine + 2-oxoglutarate = 4-methyl-2-oxopentanoate + L-glutamate [RHEA:18321]
  L-isoleucine + 2-oxoglutarate = (S)-3-methyl-2-oxopentanoate + L-glutamate [RHEA:24801]
  L-valine + 2-oxoglutarate = 3-methyl-2-oxobutanoate + L-glutamate [RHEA:24813]
  Cofactors: pyridoxal 5'-phosphate

Pathway: L-valine biosynthesis (amino-acid biosynthesis) in Rickettsia conorii (strain ATCC VR-613 / Malish 7).
